ZKSCAN3 (zinc finger with KRAB and SCAN domains 3)
Homo sapiens, PhosphoSitePlus regulatory sites

Protein type: C2H2-type zinc finger protein; DNA-binding; Transcription factor
UniProt: Q9BRR0

Modified sites with a known effect (1):
- K148 acetylation: GQELLCCkMALLTPA | function: intracellular localization | process: autophagy, inhibited; transcription, inhibited | note: translocate to nucleus, autophagy-lysosomal inhibition | PMID 35124181
